Pathway figure: Flowchart of the mechanism
Paper: Colorectal Cancer Cell's Weapon: RNF32 Engages SPP1+ Macrophages to Foster Liver Metastasis, Targeted by Indole‐3‐Acetic Acid. Hongyu Wang, et al. Adv Sci (Weinh). 2026 Feb;13(11). PMC12931155, F9

Caption: Flowchart of the mechanism. In CRC cells, cytoplasmic RNF32 directly binds to and catalyzes the ubiquitination of GSK3β, targeting it for proteasomal degradation. This process stabilizes β‐catenin, promotes its nuclear translocation, and consequently activates the Wnt signaling pathway, thereby triggering epithelial‐mesenchymal transition (EMT) to facilitate hepatic metastasis seeding. Furthermore, RNF32 overexpression remodels the metastatic niche by reducing the infiltration of CD8+/CD4+ T cells and NK cells, while simultaneously recruiting SPP1+ macrophages, fibroblasts, and immunosuppressive monocytes to collectively promote liver metastasis colonization. These recruited SPP1+ macrophages enhance tumor cell stemness via CD44. Importantly, indole‐3‐acetic acid (IAA) treatment effectively targets RNF32, reversing both tumor malignancy and the immunosuppressive microenvironment
